Organism: Natronomonas pharaonis (strain ATCC 35678 / DSM 2160 / CIP 103997 / JCM 8858 / NBRC 14720 / NCIMB 2260 / Gabara) (Halobacterium pharaonis)

Sub-pathway: GMP from XMP (L-Gln route)
Step 1 of 1: GMP synthase [glutamine-hydrolyzing] subunit A, gene guaAA (NP_0620A), UniProt Q3ITY2, EC 6.3.5.2
  XMP + L-glutamine + ATP + H2O = GMP + L-glutamate + AMP + diphosphate + 2 H(+) [RHEA:11680]
  Function: Catalyzes the synthesis of GMP from XMP.
  Evidence for the pathway: by sequence model
Step 1 of 1: GMP synthase [glutamine-hydrolyzing] subunit B, gene guaAB (NP_1970A), UniProt Q3IS14, EC 6.3.5.2
  XMP + L-glutamine + ATP + H2O = GMP + L-glutamate + AMP + diphosphate + 2 H(+) [RHEA:11680]
  Function: Catalyzes the synthesis of GMP from XMP.
  Evidence for the pathway: by sequence model

Pathway: GMP biosynthesis (purine metabolism) in Natronomonas pharaonis (strain ATCC 35678 / DSM 2160 / CIP 103997 / JCM 8858 / NBRC 14720 / NCIMB 2260 / Gabara) (Halobacterium pharaonis).
